A lipid-related gene of Macaca mulatta (LIPID MAPS Proteome Database).

KEGG pathways: Glycerophospholipid metabolism; Peroxisome
GO function: glycerone-phosphate O-acyltransferase activity (IEA); palmitoyl-CoA hydrolase activity (IEA)
GO process: cerebellum morphogenesis (IEA); ether lipid biosynthetic process (IEA); membrane organization (IEA); paranodal junction assembly (IEA); synapse assembly (IEA)
GO component: peroxisomal membrane (IEA)
Domains: Dihydroxyacetone phosphate acyltransferase; Glycerol-3-phosphate O-acyltransferase/Dihydroxyacetone phosphate acyltransferase; Phospholipid/glycerol acyltransferase

Name of this entry: GNPAT, glyceronephosphate O-acyltransferase (Macaca mulatta).